Organism: Ralstonia nicotianae (strain ATCC BAA-1114 / GMI1000) (Ralstonia solanacearum)

Member: Fructose-1,6-bisphosphatase class 1, gene fbp1 (RSc2126), UniProt Q8XXI7, EC 3.1.3.11
  beta-D-fructose 1,6-bisphosphate + H2O = beta-D-fructose 6-phosphate + phosphate [RHEA:11064]
  Cofactors: Mg(2+)
  Location: Cytoplasm
  Evidence for the pathway: by sequence model
Member: Phosphoenolpyruvate carboxykinase [GTP], gene pckG (RSc0017), UniProt Q8Y3G3, EC 4.1.1.32
  oxaloacetate + GTP = phosphoenolpyruvate + GDP + CO2 [RHEA:10388]
  Cofactors: Mn(2+)
  Location: Cytoplasm
  Evidence for the pathway: by sequence model
Member: Glucose-6-phosphate isomerase, gene pgi (RSc1719), UniProt Q8XYN9, EC 5.3.1.9
  alpha-D-glucose 6-phosphate = beta-D-fructose 6-phosphate [RHEA:11816]
  Location: Cytoplasm
  Evidence for the pathway: by sequence model
Member: Triosephosphate isomerase, gene tpiA (RSc2064), UniProt Q8XXP9, EC 5.3.1.1
  D-glyceraldehyde 3-phosphate = dihydroxyacetone phosphate [RHEA:18585]
  Location: Cytoplasm
  Function: Involved in the gluconeogenesis. Catalyzes stereospecifically the conversion of dihydroxyacetone phosphate (DHAP) to D-glyceraldehyde-3-phosphate (G3P).
  Evidence for the pathway: by sequence model

Pathway: gluconeogenesis (carbohydrate biosynthesis) in Ralstonia nicotianae (strain ATCC BAA-1114 / GMI1000) (Ralstonia solanacearum).
